UMP biosynthesis via salvage pathway in Schizosaccharomyces pombe (strain 972 / ATCC 24843) (Fission yeast)

Class: Pyrimidine metabolism

Sub-pathway: UMP from uridine
Step 1 of 1: Putative uridine kinase C227.14, gene SPAC227.14, UniProt Q9UTC5, EC 2.7.1.48
  uridine + ATP = UMP + ADP + H(+) [RHEA:16825]
  cytidine + ATP = CMP + ADP + H(+) [RHEA:24674]
  Location: Cytoplasm. Nucleus
Step 1 of 1: Uridine kinase, gene urk1, UniProt O74427, EC 2.7.1.48
  uridine + ATP = UMP + ADP + H(+) [RHEA:16825]
  cytidine + ATP = CMP + ADP + H(+) [RHEA:24674]
  Location: Cytoplasm. Nucleus

Sub-pathway: uracil from cytosine
Step 1 of 1: Probable cytosine deaminase, gene SPCC965.14c, UniProt O59834, EC 3.5.4.1
  cytosine + H2O + H(+) = uracil + NH4(+) [RHEA:20605]
  Cofactors: Zn(2+)
  Location: Cytoplasm. Nucleus
  Evidence for the pathway: by similarity

Sub-pathway: UMP from uracil
Step 1 of 1: Uracil phosphoribosyltransferase 2, gene SPAC1399.04c, UniProt Q9HE15, EC 2.4.2.9
  UMP + diphosphate = 5-phospho-alpha-D-ribose 1-diphosphate + uracil [RHEA:13017]
  Cofactors: Mg(2+)
  Regulation: Allosterically activated by GTP.
  Function: Catalyzes the conversion of uracil and 5-phospho-alpha-D-ribose 1-diphosphate (PRPP) to UMP and diphosphate.
Step 1 of 1: Uracil phosphoribosyltransferase 1, gene SPAC1B3.01c, UniProt O13867, EC 2.4.2.9
  UMP + diphosphate = 5-phospho-alpha-D-ribose 1-diphosphate + uracil [RHEA:13017]
  Cofactors: Mg(2+)
  Regulation: Allosterically activated by GTP.
  Function: Catalyzes the conversion of uracil and 5-phospho-alpha-D-ribose 1-diphosphate (PRPP) to UMP and diphosphate.
Step 1 of 1: Uracil phosphoribosyltransferase urg2, gene urg2, UniProt Q9US43, EC 2.4.2.9
  UMP + diphosphate = 5-phospho-alpha-D-ribose 1-diphosphate + uracil [RHEA:13017]
  Cofactors: Mg(2+)
  Regulation: Allosterically activated by GTP.
  Location: Cytoplasm. Nucleus
